MNXR154630: Efflux of AM4N9-cyclosporine into bile

Reaction: H(+) [side 1] + ADP [side 1] + AM4N9 (cyclosporine) [side 2] + phosphate [side 1] = ATP [side 1] + AM4N9 (cyclosporine) [side 1] + H2O [side 1]
Mass and charge balanced. Transport between compartments.
Compounds:
- H(+) (MNXM1; mnx:PROTON), H, charge 1, SMILES [H+]
- ADP (MNXM40333; chebi:456216), C10H12N5O10P2, charge -3, SMILES NC1=NC=NC2=C1N=CN2[C@@H]1O[C@H](COP(=O)([O-])OP(=O)([O-])[O-])[C@@H](O)[C@H]1O
- AM4N9 (cyclosporine) (MNXM744614; biggM:am4n9cs), C61H109N11O13, charge 0, SMILES C/C=C/CC(C)C(O)C1C(=O)NC(CC)C(=O)N(C)CC(=O)NC(CC(C)C)C(=O)NC(C(C)C)C(=O)N(C)C(CC(C)C)C(=O)NC(C)C(=O)NC(C)C(=O)N(C)C(CC(C)CO)C(=O)N(C)C(CC(C)C)C(=O)N(C)C(C(C)C)C(=O)N1C
- phosphate (MNXM9; chebi:43474), HO4P, charge -2, SMILES [H]OP(=O)([O-])[O-]
- ATP (MNXM3; chebi:30616), C10H12N5O13P3, charge -4, SMILES NC1=NC=NC2=C1N=CN2[C@@H]1O[C@H](COP(=O)([O-])OP(=O)([O-])OP(=O)([O-])[O-])[C@@H](O)[C@H]1O
- H2O (WATER; mnx:WATER), H2O, charge 0, SMILES [H]O[H]

The same reaction in each source database:
- BiGG AM4NC9CSteb (Efflux of AM4N9-cyclosporine into bile): ADP C10H12N5O10P2 [cytosol] + H+ [cytosol] + Phosphate [cytosol] + AM4N9 (cyclosporine) [extracellular] = ATP C10H12N5O13P3 [cytosol] + H2O H2O [cytosol] + AM4N9 (cyclosporine) [cytosol]
